Biosynthesis of ashimides in Streptomyces sp.

Organism: Streptomyces sp. (NCBI taxon 1931)
Biosynthetic class: NRPS, Type I
Locus: MH752201.1
Annotation: completeness unknown, quality questionable, entry retired (Duplicate of BGC0002288).

Compounds
- ashimides

Assembly line
Modules named Unk have no recorded position, so they may be out of order or listed twice.
Module Unk01 on QCE20598.1 (NRPS type1): adenylation selecting glycine [Heterologous expression; Structure-based inference]
Module Unk02 on QCE20608.1 (NRPS type1): adenylation selecting glycine [Heterologous expression; Structure-based inference]
Module Unk03 on QCE20609.1 (NRPS type1): adenylation selecting alanine [Heterologous expression; Structure-based inference]
Module Unk04 on QCE20614.1 (NRPS type1): adenylation selecting benzoxazolinate [Heterologous expression; Structure-based inference]

Genes, in cluster order
- QCE20593.1: transporter. predicted role: transport
- QCE20594.1: transporter. predicted role: transport
- QCE20595.1: ABC transporter. predicted role: transport
- QCE20596.1: AsmA. predicted role: regulatory
- QCE20597.1: AsmB. predicted role: regulatory
- QCE20598.1: AsmC. predicted role: biosynthetic; domain order Heterocyclization - AMP-binding - PCP
- QCE20599.1: AsmD
- QCE20600.1: AsmE. predicted role: transport
- QCE20601.1: AsmF
- QCE20602.1: AsmG
- QCE20603.1: AsmH. predicted role: biosynthetic, additional
- QCE20604.1: AsmI. predicted role: biosynthetic, additional; domains p450
- QCE20605.1: AsmJ
- QCE20606.1: AsmK. predicted role: biosynthetic, additional; domains p450
- QCE20607.1: AsmL. predicted role: other
- QCE20608.1: AsmM. predicted role: biosynthetic; domain order Condensation_LCL - AMP-binding - PCP
- QCE20609.1: AsmN. predicted role: biosynthetic; domain order Condensation_LCL - AMP-binding - PCP - Thioesterase
- QCE20610.1: AsmO. predicted role: biosynthetic, additional
- QCE20611.1: AsmP
- QCE20612.1: AsmQ. predicted role: regulatory
- QCE20613.1: AsmR. predicted role: biosynthetic, additional; domain order AMP-binding
- QCE20614.1: AsmS. predicted role: biosynthetic; domain order AMP-binding - PCP
- QCE20615.1: peptide methionine sulfoxide reductase MsrB
- QCE20616.1: UDP-N-acetylmuramate--L-alanine ligase
- QCE20617.1: indole-3-glycerol phosphate synthase

References: PMID 30996885

See also: BGC0002288